2-aminobenzoylacetate monooxygenase
KEGG ortholog K18004
Symbol: pqsL

[Reactions catalysed]
- (2-Aminobenzoyl)acetate <=> 2-Hydroxylaminobenzoylacetate (R13729)

[Pathways]
- Phenazine biosynthesis (map00405)
- Biosynthesis of secondary metabolites (map01110)

[Genes in model organisms]
- Pseudomonas aeruginosa PAO1: pqsL
